Pathway: chorismate biosynthesis
Organism: Burkholderia orbicola (strain MC0-3)

Class: Metabolic intermediate biosynthesis

Sub-pathway: chorismate from D-erythrose 4-phosphate and phosphoenolpyruvate
Step 2 of 7: 3-dehydroquinate synthase, gene aroB (Bcenmc03_0372), UniProt B1JU67, EC 4.2.3.4
  7-phospho-2-dehydro-3-deoxy-D-arabino-heptonate = 3-dehydroquinate + phosphate [RHEA:21968]
  Cofactors: Co(2+), Zn(2+), NAD(+)
  Location: Cytoplasm
  Evidence for the pathway: by sequence model
Step 6 of 7: 3-phosphoshikimate 1-carboxyvinyltransferase, gene aroA (Bcenmc03_1004), UniProt B1JXR9, EC 2.5.1.19
  3-phosphoshikimate + phosphoenolpyruvate => 5-O-(1-carboxyvinyl)-3-phosphoshikimate + phosphate [RHEA:21256]
  Location: Cytoplasm
  Evidence for the pathway: by sequence model
Step 7 of 7: Chorismate synthase, gene aroC (Bcenmc03_1438), UniProt B1K077, EC 4.2.3.5
  5-O-(1-carboxyvinyl)-3-phosphoshikimate = chorismate + phosphate [RHEA:21020]
  Cofactors: FMNH2
  Evidence for the pathway: by sequence model
